Reaction: ATP + Kanosamine <-> ADP + Kanosamine 6-phosphate (SABIO-RK)
Pathways: Biosynthesis of ansamycins; Biosynthesis of secondary metabolites
KEGG Reaction: R06588
MetaNetX Reaction: MNXR173057

Amycolatopsis mediterranei: kanosamine kinase (EC 2.7.1.179), rifN (G0FS68). Source: Characterization of the early stage aminoshikimate pathway in the formation of 3-amino-5-hydroxybenzoic acid: the RifN protein specifically converts kanosamine into kanosamine 6-phosphate (PMID 12207505).
  Kanosamine + ATP => Kanosamine 6-phosphate + ADP; recombinant; pH 7.2, 37 °C; Vmax 0.01 mol s^-1 g^-1, Km(Kanosamine) 0.00039 M, Km(ATP) 0.0019 M